# Lgals3
Organism: Mus musculus
Protein name: Galectin-3

Receptors in cell-cell communication lists:
Itgb1 (Integrin beta-1): listed by CellTalkDB, ConnectomeDB2025, NicheNet v1; predicted; PMID 29549127, 9501082, 38793619
Itgb4 (Integrin beta-4): listed by CellTalkDB, ConnectomeDB2025, NicheNet v1; inferred from the human pair; predicted; PMID 29549127
Eng (Endoglin): listed by ConnectomeDB2025, LIANA mouse consensus; inferred from the human pair; PMID 31540324
Il13ra2 (Interleukin-13 receptor subunit alpha-2): listed by CellTalkDB, ConnectomeDB2025; PMID 29427412
Itgb3 (Integrin beta-3): listed by CellTalkDB, ConnectomeDB2025; inferred from the human pair; PMID 28893801
Lag3 (Lymphocyte activation gene 3 protein): listed by ConnectomeDB2025, LIANA mouse consensus; PMID 25691328
Mcam (Cell surface glycoprotein MUC18): listed by ConnectomeDB2025, LIANA mouse consensus; inferred from the human pair; PMID 28364041
Mertk (Tyrosine-protein kinase Mer): listed by CellTalkDB, ConnectomeDB2025; PMID 28500071, 35711472
Ptprk (Receptor-type tyrosine-protein phosphatase kappa): listed by Baccin 2020, NicheNet v1; predicted; ecm ligand; curators' verdict: correct; PMID 21094132
Cadm1 (Cell adhesion molecule 1): listed by NicheNet v1; predicted
Cd6 (T-cell differentiation antigen CD6): listed by NicheNet v1; predicted
Cdh5 (Cadherin-5): listed by ConnectomeDB2025; inferred from the human pair; PMID 28364041
Cftr (Cystic fibrosis transmembrane conductance regulator): listed by NicheNet v1; predicted
Clec7a (C-type lectin domain family 7 member A): listed by NicheNet v1; predicted
Colec12 (Collectin-12): listed by NicheNet v1; predicted
Cubn (Cubilin): listed by NicheNet v1; predicted
Egfr (Epidermal growth factor receptor): listed by NicheNet v1; predicted
Fas (Tumor necrosis factor receptor superfamily member 6): listed by NicheNet v1; predicted
Fcgr2b: listed by NicheNet v1; predicted
Fcgr3 (Low affinity immunoglobulin gamma Fc region receptor III): listed by NicheNet v1; predicted
Flt4 (Vascular endothelial growth factor receptor 3): listed by NicheNet v1; predicted
Gpr35 (G protein-coupled receptor 35): listed by NicheNet v1; predicted
Gpr52 (G protein-coupled receptor 52): listed by NicheNet v1; predicted
Gpr55 (G protein-coupled receptor 55): listed by NicheNet v1; predicted
Itga2 (Integrin alpha-2): listed by NicheNet v1; predicted
Itga3 (Integrin alpha-3): listed by CellTalkDB; PMID 28893801
Lgals3bp (Galectin-3-binding protein): listed by Yuzwa 2016
Lpar1 (Lysophosphatidic acid receptor 1): listed by NicheNet v1; predicted
Mag (Myelin-associated glycoprotein): listed by CellTalkDB; PMID 7539053
Mrc2 (C-type mannose receptor 2): listed by NicheNet v1; predicted
Muc1 (Mucin-1): listed by ConnectomeDB2025; inferred from the human pair; PMID 28731466
Nptn (Neuroplastin): listed by NicheNet v1; predicted
P2ry12 (P2Y purinoceptor 12): listed by NicheNet v1; predicted
Pecam1 (Platelet endothelial cell adhesion molecule): listed by ConnectomeDB2025; inferred from the human pair; PMID 28364041
Ptprz1 (Receptor-type tyrosine-protein phosphatase zeta): listed by NicheNet v1; predicted
Rtn4rl2 (Reticulon-4 receptor-like 2): listed by NicheNet v1; predicted
Scara3 (Scavenger receptor class A member 3): listed by NicheNet v1; predicted
Sdk1 (Protein sidekick-1): listed by NicheNet v1; predicted
Sdk2 (Protein sidekick-2): listed by NicheNet v1; predicted
Slc1a5 (Neutral amino acid transporter B(0)): listed by NicheNet v1; predicted
Spn (Leukosialin): listed by NicheNet v1; predicted
Tfrc (Transferrin receptor protein 1): listed by NicheNet v1; predicted
Tgfbr2 (TGF-beta receptor type-2): listed by NicheNet v1; predicted
Tyro3 (Tyrosine-protein kinase receptor TYRO3): listed by ConnectomeDB2025; inferred from the human pair; PMID 32664510